Femtosecond To Millisecond Dynamics Of Light Induced Allostery In The Avena Sativa Lov Domain
Femtosecond To Millisecond Dynamics Of Light Induced Allostery In The Avena Sativa Lov Domain. Agnieszka A. Gil, et al. J Phys Chem B. ;121(5):1010-1019. PMC5327423, F7

The earliest TRIR data show the protein modes (reported in -) are a result of instantaneous perturbation (< 100 fs), consistent with changes in H-bond strength rather than protein conformation. The singlet state in that perturbed environment (1FMN*†) relaxes to a triplet, (3FMN†), which in C450V can only relax back to the ground state. In AsLOV2 the pathway to A390 is dispersive (indicated by the mixed character of the 3FMN/A390 recovered in the EAS). On a longer time scale A390 relaxes directly back to the ground state in Q513A, while wild type AsLOV2 undergoes further structural evolution on the hundreds of μs timescale leading to signalling state (SIG) formation.
